YjiR regulon
Reinekea sp. MED297, RegPrecise 3

Biological process: Metabolite transport
Regulator family: GntR/MocR
Regulator locus tag: MED297_00535
Regulog: YjiR - Oceanospirillales/Alteromonadales
Regulator type: Transcription factor
Size: 2 genes in 1 operons
Method: comparative genomics reconstruction; positions are relative to the first gene's start codon

Regulated operons:
Operon MED297_00530-PF01810
  Site: TACAGTT-(28)-TACAGAT-(2)-ATCTGTA-(24)-ATCTGTA at -142 (score 16.5)
  MED297_00530: hypothetical protein
  PF01810 (MED297_00525): Transporter, LysE family
